EC 3.1.4.54: N-acetylphosphatidylethanolamine-hydrolyzing phospholipase D

Other names: anandamide-generating phospholipase D; N-acyl phosphatidylethanolamine phospholipase D
Class: Hydrolases (EC 3.-.-.-) > Acting on ester bonds (EC 3.1.-.-) > Phosphoric diester hydrolases (EC 3.1.4.-)
Reaction catalysed:
- an N-acyl-1,2-diacyl-sn-glycero-3-phosphoethanolamine + H2O = an N-acylethanolamine + a 1,2-diacyl-sn-glycero-3-phosphate + H(+)
Rhea reactions: an N-acyl-1,2-diacyl-sn-glycero-3-phosphoethanolamine + H2O = an N-acylethanolamine + a 1,2-diacyl-sn-glycero-3-phosphate + H(+) (RHEA:33159)
Comments:
- This enzyme is involved in the biosynthesis of anandamide.
- It does not hydrolyze phosphatidylcholine and phosphatidylethanolamine.
- No transphosphatidation.
Cofactors recorded on its proteins: Zn(2+) (8)

Swiss-Prot proteins (8 in 7 organisms):
- Bos taurus (Bovine): NAPEPLD (Q58CN9)
- Caenorhabditis elegans: nape-1 (Q965X7), nape-2 (Q965X9)
- Homo sapiens (Human): NAPEPLD (Q6IQ20)
- Mus musculus (Mouse): Napepld (Q8BH82)
- Pongo abelii (Sumatran orangutan) (Pongo pygmaeus abelii): NAPEPLD (Q5RCU3)
- Rattus norvegicus (Rat): Napepld (Q769K2)
- Saccharomyces cerevisiae (strain ATCC 204508 / S288c) (Baker's yeast): FMP30 (Q02883)
